L-histidine biosynthesis in Pyrobaculum arsenaticum (strain DSM 13514 / JCM 11321 / PZ6)

Class: Amino-acid biosynthesis

Sub-pathway: L-histidine from 5-phospho-alpha-D-ribose 1-diphosphate
Step 2 of 9: Phosphoribosyl-ATP pyrophosphatase, gene hisE (Pars_0166), UniProt A4WHB4, EC 3.6.1.31
  1-(5-phospho-beta-D-ribosyl)-ATP + H2O = 1-(5-phospho-beta-D-ribosyl)-5'-AMP + diphosphate + H(+) [RHEA:22828]
  Location: Cytoplasm
  Evidence for the pathway: by sequence model
Step 6 of 9: Imidazoleglycerol-phosphate dehydratase, gene hisB (Pars_0170), UniProt A4WHB8, EC 4.2.1.19
  D-erythro-1-(imidazol-4-yl)glycerol 3-phosphate = 3-(imidazol-4-yl)-2-oxopropyl phosphate + H2O [RHEA:11040]
  Location: Cytoplasm
  Evidence for the pathway: by sequence model
